PD 123319
Homo sapiens, Comparative Toxicogenomics Database, MeSH C073402

Interactions in context:
- [olmesartan co-treated with PD 123319] inhibits the reaction [AGT protein modified form results in increased abundance of Fatty Acids, Nonesterified] (PMID 16003179)
- [olmesartan co-treated with PD 123319] inhibits the reaction [AGT protein modified form results in increased secretion of and results in increased abundance of Triglycerides] (PMID 16003179)
- PD 123319 inhibits the reaction [AGT protein results in increased expression of MDM2 mRNA] (PMID 18206046)
- PD 123319 inhibits the reaction [AGT protein results in increased expression of MDM2 protein] (PMID 18206046)
- PD 123319 binds to and results in decreased activity of AGTR2 protein (PMID 15807884)
- [PD 123319 binds to and results in decreased activity of AGTR2 protein] inhibits the reaction [candesartan results in increased expression of NOS3 protein] (PMID 18551021)

Effects on cell and tissue processes:
- PD 123319 inhibits the reaction [AGT protein results in increased apoptotic process], in Umbilical Cord, Endothelial Cells, Cells, Cultured (PMID 18206046)
- [aristolochic acid I affects cellular metabolic process] which results in increased abundance of PD 123319, in Kidney, Cell Line (PMID 33212167)
- [olmesartan co-treated with PD 123319] inhibits the reaction [AGT protein modified form results in increased lipid biosynthetic process], in Liver (PMID 16003179)
